Causal activity model. Organism: Homo sapiens.

1. G protein-coupled bile acid receptor activity, enabled by MRGPRX4 [direct assay: PMID 39476841]
   input: GNAQ [PMID 39476841]
   occurs in: plasma membrane (part of sensory neuron of dorsal root ganglion) [PMID 39476841]
   part of: phospholipase C-activating G protein-coupled receptor signaling pathway (part of sensory perception of itch) [PMID 39476841]
   small-molecule activator (+): 3α-sulfodeoxycholate(2−)
   directly positively regulates (+) step 2 (GNAQ G protein activity) [direct assay: PMID 37591889]
2. G protein activity, enabled by GNAQ [direct assay: PMID 37991948]
   occurs in: plasma membrane [PMID 19001095]
   part of: phospholipase C-activating G protein-coupled receptor signaling pathway (part of sensory perception of itch) [PMID 37991948]
   directly positively regulates (+) step 3 (PLCB3 phosphatidylinositol-4,5-bisphosphate phospholipase C activity) [direct assay: PMID 37991948]
3. phosphatidylinositol-4,5-bisphosphate phospholipase C activity, enabled by PLCB3 [direct assay: PMID 9188725]
   occurs in: cytoplasm [PMID 29122926]
   output: 1D-myo-inositol 1,4,5-trisphosphate(6-) [PMID 9188725]; 1,2-diacyl-sn-glycerol [PMID 9188725]
   part of: phospholipase C-activating G protein-coupled receptor signaling pathway [PMID 20966218]
4. bile-salt sulfotransferase activity, enabled by SULT2A1 [direct assay: PMID 20102295]
   deoxycholate => 3α-sulfodeoxycholate(2−) [PMID 20102295]
   occurs in: cytosol [PMID 2268288]
   part of: bile acid metabolic process (part of sensory perception of itch) [PMID 20102295]

Gene products: GNAQ, MRGPRX4, PLCB3, SULT2A1

Model: Cholestatic itch via MRGPRX4-mediated signaling via G-alpha-q (phospholipase c-activating, IP3, DAG) following activation by 3-sulfated bile acids(Human).